IL23 signaling pathway (Human)
GO-CAM causal activity model. Organism: Homo sapiens.

Activities:
1. cytokine activity, enabled by Interleukin-23 complex (made of IL12B, IL23A) [PMID 11114383]
   occurs in: extracellular region [PMID 1673147]
   part of: interleukin-23-mediated signaling pathway [PMID 11114383]
   directly positively regulates (+) step 2 (IL23R cytokine receptor activity) [PMID 11114383]

2. cytokine receptor activity, enabled by IL23R [PMID 29287995]
   input: IL23R [PMID 29287995]
   occurs in: cell surface [PMID 12023369]
   part of: interleukin-23-mediated signaling pathway [PMID 29287995]
   directly positively regulates (+) step 3 (IL12RB1 coreceptor activity) [PMID 29287995]

3. coreceptor activity, enabled by IL12RB1 [PMID 29287995]
   part of: interleukin-23-mediated signaling pathway [PMID 29287995]
   directly positively regulates (+) step 6 (JAK2 protein tyrosine kinase activity) [PMID 29287995]; step 4 (TYK2 protein tyrosine kinase activity) [PMID 29287995]

4. protein tyrosine kinase activity, enabled by TYK2 [PMID 7528775]
   occurs in: cytoplasmic side of plasma membrane
   part of: interleukin-23-mediated signaling pathway [PMID 7528775]
   directly positively regulates (+) step 5 (STAT4 DNA-binding transcription factor activity) [PMID 7528775]

5. DNA-binding transcription factor activity, enabled by STAT4 [PMID 31562212]

6. protein tyrosine kinase activity, enabled by JAK2 [PMID 12023369]
   input: IL23R [PMID 12023369]
   occurs in: cytoplasmic side of plasma membrane [PMID 12023369]
   part of: interleukin-23-mediated signaling pathway [PMID 12023369]
   directly positively regulates (+) step 7 (STAT3 DNA-binding transcription factor activity) [PMID 12023369]

7. DNA-binding transcription factor activity, enabled by STAT3 [PMID 17344214]
   occurs in: nucleus [PMID 7528668]
   part of: interleukin-23-mediated signaling pathway [PMID 12023369]

Gene products: IL12B, IL12RB1, IL23A, IL23R, JAK2, STAT3, STAT4, TYK2